CLDN2 (Homo sapiens): relations recorded in Comparative Toxicogenomics Database
Pathway Commons computed the links between genes from records about chemicals. Many just mean that two genes share a chemical or a treatment in the cited papers.

CLDN2 controls expression of CDH1 [PMID 37121296]; CDH2 [PMID 37121296]; VIM [PMID 37121296].
CLDN2 has its expression controlled by AHR [PMID 29680209]; IL6; NAT10 [PMID 35877022]; PPARA [PMID 19710929].
CLDN2 is affected by 2,3,7,8-tetrachlorodibenzodioxine [PMID 21570461, 22298810]; 2-palmitoylglycerol [PMID 37199045]; 5-aza-2'-deoxycytidine [PMID 18845559]; 5-fluorouracil [PMID 26310874]; CGP 52608 [PMID 28238834]; N(alpha)-methyl-L-tryptophan [PMID 31054353]; Resveratrol [PMID 26310874]; acadesine [PMID 37121296]; aflatoxin B1 [PMID 27153756, 32234424]; aflatoxin M1 [PMID 30928695]; aristolochic acid A [PMID 33212167]; benzo[a]pyrene [PMID 19770486, 27195522, 27901495, 32234424]; birabresib [PMID 35486664]; bisphenol A [PMID 31601247]; butanal [PMID 26079696]; cadmium dichloride [PMID 25851441]; cantharidin [PMID 29597147]; chloroquine [PMID 29597147]; cyclosporin A [PMID 24907557, 27989131, 30008028]; deguelin [PMID 19861542]; diallyl disulfide [PMID 20600798]; diallyl trisulfide [PMID 24084732]; ethylparaben [PMID 37690743]; fulvestrant [PMID 31601247]; hydrogen peroxide [PMID 18661270].
CLDN2 is affected by isoniazide [PMID 30008028]; metformin [PMID 37121296]; ochratoxin A [PMID 28710020, 30008028]; okadaic acid [PMID 30926360]; paracetamol [PMID 21420995, 30008028]; phenethyl caffeate [PMID 29597147]; pirinixic acid [PMID 19710929]; potassium bromate [PMID 30008028]; sanguinarine [PMID 19063874]; solasodine [PMID 37121296]; tetracycline [PMID 28882639]; urethane [PMID 28818685]; valproic acid [PMID 30008028]; zoledronic acid [PMID 24714768].
CLDN2 is in a complex with RORA.